A compound

Properties
* Formula: C14H16O9
* Exact mass: 328.0794
* Mol weight: 328.27

Reactions
* Isochorismate + 2-Oxoglutarate <=> this compound + CO2 (R08165, EC 2.2.1.9)
* this compound <=> (1R,6R)-6-Hydroxy-2-succinylcyclohexa-2,4-diene-1-carboxylate + Pyruvate (R08166, EC 4.2.99.20)

Pathways
* Ubiquinone and other terpenoid-quinone biosynthesis (map00130)
* Metabolic pathways (map01100)
* Biosynthesis of secondary metabolites (map01110)
* Biosynthesis of cofactors (map01240)

Modules
* Menaquinone biosynthesis, chorismate (+ polyprenyl-PP) => menaquinol (M00116)
* Phylloquinone biosynthesis, chorismate (+ phytyl-PP) => phylloquinol (M00932)

This compound is 2-Succinyl-5-enolpyruvyl-6-hydroxy-3-cyclohexene-1-carboxylate.
KEGG compound C16519
Also called: 5-Enolpyruvoyl-6-hydroxy-2-succinylcyclohex-3-ene-1-carboxylate; SEPHCHC

Cross-references
* PubChem: 51090848
* NIKKAJI: J2.532.457I
